Cefclidin
KEGG compound C11202

Properties:
- Formula: C21H26N8O6S2
- Exact mass: 550.1417
- Mol weight: 550.6111

Cross-references:
- CAS: 105239-91-6
- PubChem: 13383
- ChEBI: 3484
- NIKKAJI: J362.168E
